amorphigenin
Mus musculus, Comparative Toxicogenomics Database, MeSH C049148

Amorphigenin results in decreased activity of protein:
- Abcb1b (PMID 27996361)
